melamine degradation

Organisms with evidence: Paracidovorax citrulli, Gordonia rubripertincta, Homo sapiens
Source: MetaCyc
The source copy stores no step order; order and directions below are inferred from shared metabolites.

Reactions in order:
1. H+ + melamine + H2O => ammeline + ammonium (EC 3.5.4.45; RXN-8015)
   enzyme: melamine deaminase [Acidovorax citrulli], encoded by triA (Q9EYU0); inhibited by atrazine (competitive), aminoatrazine (competitive)
   enzyme: 2,4,6-triamino-1,3,5-triazine hydrolase [Gordonia rubripertincta], encoded by trzA (Q52725)
2. ammeline + H2O => ammelide + ammonium (EC 3.5.4.45; RXN-8016)
   enzyme: ammeline aminohydrolase [Acidovorax citrulli], encoded by triA (Q9EYU0)
   enzyme: ammeline deaminase [Homo sapiens], encoded by GDA (Q9Y2T3)
3. 2 H+ + ammelide + H2O => cyanuric acid + ammonium (RXN-8017)
   enzyme: ammelide aminohydrolase [Acidovorax citrulli], encoded by trzC (Q9AQF8)

Genes (4): triA, trzA, GDA, trzC

Identifier: PWY-5170
Pathway class: s-Triazine Degredation
Expected taxonomic range: Pseudomonadota
